PAFAH2
Organism: Homo sapiens
Identifier: Q99487
Protein name: Platelet-activating factor acetylhydrolase 2, cytoplasmic

Regulation collected from pathway and interaction resources:
AR (Androgen receptor) regulates transcription of PAFAH2 [HTRIdb; PMID 20610535]
FOXP3 (Forkhead box protein P3) regulates transcription of PAFAH2 [HTRIdb; PMID 20554955]
STAT6 (Signal transducer and activator of transcription 6) regulates transcription of PAFAH2 [PAZAR; PMID 21828071]

Intercellular roles and location: intracellular, receptor